EC 2.3.1.1: amino-acid N-acetyltransferase (BRENDA) (part 1 of 4)
Reaction: acetyl-CoA + L-glutamate = CoA + N-acetyl-L-glutamate
Class: Transferases > Acyltransferases > Transferring groups other than aminoacyl groups
Synonyms: acetylglutamate synthase, acetylglutamate synthetase, acetylglutamic synthetase, acetyltransferase, amino acid, AGAS, amino acid acetyltransferase, ARG2, ArgA, ArgH(A), argJ, Cg3035, More, N-acetyl-glutamate synthase, N-acetyl-L-glutamate synthase, N-acetyl-L-glutamate synthase/kinase, N-acetyl-L-glutamate synthetase, N-acetylglutamate synthase, N-acetylglutamate synthase/kinase, N-acetylglutamate synthetase, NAGS, NAGS-K, NAGS/K, NAT, ngNAGS, PaNAGS, pitax, SINAGS1, XcNAGS
BRENDA pathways: arginine metabolism
KEGG pathways: Biosynthesis of secondary metabolites
MetaCyc pathways: L-arginine biosynthesis II (acetyl cycle); L-arginine biosynthesis III (via N-acetyl-L-citrulline); L-ornithine biosynthesis I

Protein:
- Saccharomyces cerevisiae, Escherichia coli, Homo sapiens, Pseudomonas aeruginosa, Rattus norvegicus, Salmonella enterica subsp. enterica serovar Typhimurium, Bos taurus, Neurospora crassa, Chlorella vulgaris, Pisum sativum, Mus musculus, Xanthomonas campestris, Aliivibrio fischeri, Colwellia psychrerythraea, Idiomarina loihiensis, Moritella abyssi, Moritella profunda, Pseudoalteromonas haloplanktis, Vibrio parahaemolyticus, Vibrio vulnificus, Fusarium graminearum, Arabidopsis thaliana, Danio rerio, Maricaulis maris, Takifugu rubripes, Xenopus laevis, Xenopus tropicalis, Neisseria gonorrhoeae, Saccharolobus solfataricus, Saccharolobus solfataricus P1, Xylella fastidiosa ATCC 35881D [Abadjieva 2001, Powers-Lee 1985, Shigesada 1978, Marvil 1977, Driessen 1982, Kamemoto 1985, Hinde 1986, Uchiyama 1981, Haas 1974, Wakabayashi 1991, Sonoda 1983, Yamada 1991, Bachmann 1982, Morris 1975, Jain 1984, Yu 1996, Kawamoto 2000, Pauwels 2003, Haas 1972, Morizono 2004, Shi 2006, Qu 2007, Xu 2006, Kim 2007, Tujioka 2005]
- further papers [Haskins 2008, Altarescu 2008, Sancho-Vaello 2009, Shi 2008, Nissim 2011, Van de Casteele 1990, Zhao 2015, Dercksen 2014, Shi 2015, Caldovic 2014, Haskins 2016]
- 3 families of patients with naturally occurring mutations leading to enzyme deficiency; Homo sapiens [Schmidt 2005]
- bifunctional N-acetylglutamate synthase/kinase; Homo sapiens [Shi 2011]
- enzyme is repressed by arginine; Escherichia coli [Leisinger 1975]
- gene Rv2747 or argA; Mycobacterium tuberculosis [Errey 2005]
- A4GTP3 (suckling piglet); Sus scrofa [Geng 2011]
- argA (O33289); Mycobacterium tuberculosis, Mycobacterium tuberculosis H37Rv [Yang 2017, Das 2019]
- argA (P0A6C5); Escherichia coli [Rajagopal 1998]
- argA (P22567); Pseudomonas aeruginosa [Haskins 2008, Sancho-Vaello 2008]
- argA (Q5FAK7); Neisseria gonorrhoeae [Min 2009]
- argB (Q87EL2); Xylella fastidiosa [Zhao 2015]
- C4NFG1; Solanum lycopersicum [Kalamaki 2009]
- Cgl2740 (Q8NM40) (gene cg3035 and gene argA); Corynebacterium glutamicum, Corynebacterium glutamicum ATCC 13032 [Petri 2013]
- Mmar10_0365 (Q0ASS9); Maricaulis maris [Zhao 2013a, Haskins 2016]
- Mmar10_0365 (Q0ASS9) (bifunctional N-acetylglutamate synthase/kinase); Maricaulis maris [Shi 2011]
- NAGS (Q8N159); Homo sapiens [Caldovic 2007, Zhao 2013b, Dercksen 2016]
- NAGS (Q8N159) (recombinant); Homo sapiens [Caldovic 2006]
- Nags (Q8R4H7); Mus musculus [Caldovic 2002, Haskins 2016]
- Nags (Q8R4H7) (recombinant); Mus musculus [Caldovic 2006]
- PA1377 (Q9I3W7) (gene PA1377); Pseudomonas aeruginosa [Davies 2008]

Reaction and mechanism:
- acetyl-CoA + L-glutamate = CoA + N-acetyl-L-glutamate (rapid-equilibrium random bi bi mechanism); Homo sapiens [Bachmann 1982]
- acetyl-CoA + L-glutamate = CoA + N-acetyl-L-glutamate (sequential kinetic mechanism); Mycobacterium tuberculosis [Errey 2005]

Natural substrates and products:
- autosomal recessively inherited enzyme deficiency causes severe neonatal or late-onset hyperammonemia, the enzyme is an allosteric activator of the carbamoylphosphate synthase I, the first enzyme of the urea cycle; Homo sapiens [Schmidt 2005]
- enzyme deficiency causes hyperammonemia, presumably due to loss of carbamoylphosphate synthase I activity; Mus musculus, Homo sapiens [Morizono 2004]
- the N-acetyl-L-glutamate synthase contains an N-terminal catalytic N-acetyltransferase domain and a C-terminal amino acid kinase domain; Homo sapiens [Zhao 2013b]
- the bifunctional N-acetyl-L-glutamate synthase/kinase contains an N-terminal catalytic N-acetyltransferase (NAT) domain, substrate N-acetyl-l-glutamate binding structure analysis, overview; Xylella fastidiosa, Xylella fastidiosa ATCC 35881D [Zhao 2015]
- acetyl-CoA + L-glutamate -> CoA + N-acetyl-L-glutamate; Rattus norvegicus, Saccharomyces cerevisiae, Homo sapiens, Mus musculus, Xylella fastidiosa, Xylella fastidiosa ATCC 35881D, Maricaulis maris, Maricaulis maris MCS10, Corynebacterium glutamicum, Corynebacterium glutamicum ATCC 13032, Escherichia coli, Danio rerio [Powers-Lee 1985, Pauwels 2003, Schmidt 2005, Morizono 2004, Zhao 2015, Zhao 2013a, Dercksen 2014, Petri 2013, Shi 2015, Zhao 2013b, Caldovic 2014]
- acetyl-CoA + L-glutamate -> CoA + N-acetyl-L-glutamate (NAGS is the first enzyme of arginine biosynthesis, microbial arginine biosynthesis pathway, overview. Arginine is an allosteric inhibitor of microbial NAGS, arginine is also an inhibitor of plant NAGS, a partial inhibitor of fish NAGS, but an allosteric activator of mammalian NAGS); Pseudomonas aeruginosa [Haskins 2008]
- acetyl-CoA + L-glutamate -> CoA + N-acetyl-L-glutamate (ability of protein Cg3035 to acetylate L-glutamate in vitro and in vivo); Corynebacterium glutamicum, Corynebacterium glutamicum ATCC 13032 [Petri 2013]
- acetyl-CoA + L-glutamate -> CoA + N-acetyl-L-glutamate (enzyme activates carbamoyl-phosphate synthase ammonia in small intestine mucosa, to allow citrulline synthesis in the tissue); Rattus norvegicus [Uchiyama 1981]
- acetyl-CoA + L-glutamate -> CoA + N-acetyl-L-glutamate (enzyme catalyzes the first step in arginine biosynthesis); Saccharomyces cerevisiae [Abadjieva 2001]
- acetyl-CoA + L-glutamate -> CoA + N-acetyl-L-glutamate (enzyme catalyzes the first step in the biosynthesis of arginine); Salmonella enterica subsp. enterica serovar Typhimurium, Escherichia coli, Pseudomonas aeruginosa [Powers-Lee 1985, Leisinger 1975, Haas 1974]
- acetyl-CoA + L-glutamate -> CoA + N-acetyl-L-glutamate (first enzyme in urea cycle); Mus musculus [Caldovic 2002]
- acetyl-CoA + L-glutamate -> CoA + N-acetyl-L-glutamate (indispensible enzyme of arginine biosynthesis); Neurospora crassa [Hinde 1986]
- acetyl-CoA + L-glutamate -> CoA + N-acetyl-L-glutamate (initial step of the L-arginine biosynthesis, pathway overview); Mycobacterium tuberculosis [Errey 2005]
- acetyl-CoA + L-glutamate -> CoA + N-acetyl-L-glutamate (the product N-acetyl-L-glutamate serves as an allosteric activator of carbamoylphosphate synthetase 1, the first enzyme of the urea cycle. Autosomal recessive inherited NAGS deficiency leads to severe neonatal or late-onset hyperammonemia); Homo sapiens [Schmidt 2005]

Substrates and products:
- no activity with isobutyryl-CoA, isovaleryl-CoA, 3-methylcrotonyl-CoA, methylmalonyl-CoA, succinyl-CoA, and glutaryl-CoA; Homo sapiens [Dercksen 2014]
- no substrate: L-aspartate, acetyl phosphate, N-acetyl-L-ornithine; Pseudomonas aeruginosa [Haas 1972]
- the enzyme has little activity with glutamine (5.0%) and glycine (2.9%) and no acetylation of other amino acids (less than 1.0%) as well as low activity with propionyl-CoA (4.3%) and no activity with other acyl-CoA derivatives; Escherichia coli, Homo sapiens [Shi 2015]
- acetyl-CoA + DL-2-aminopimelate -> CoA + 2-acetylaminoheptanedioate; Escherichia coli, Rattus norvegicus [Powers-Lee 1985, Sonoda 1983]
- acetyl-CoA + DL-2-aminopimelate -> CoA + 2-acetylaminoheptanedioate (5.2% of activity with L-glutamate); Rattus norvegicus [Powers-Lee 1985]
- acetyl-CoA + glycine -> CoA + acetylaminoacetate; Rattus norvegicus [Shigesada 1978, Uchiyama 1981, Sonoda 1983]
- acetyl-CoA + glycine -> CoA + acetylaminoacetate (2.9% of activity with L-glutamate); Rattus norvegicus [Powers-Lee 1985]
- acetyl-CoA + L-2-aminoadipate -> CoA + 2-acetylaminohexanedioate; Rattus norvegicus [Powers-Lee 1985]
- acetyl-CoA + L-2-aminoadipate -> CoA + 2-acetylaminohexanedioate (1.3% of activity with L-glutamate); Escherichia coli [Powers-Lee 1985]
- acetyl-CoA + L-2-aminoadipate -> CoA + 2-acetylaminohexanedioate (DL-2-aminoadipate, 5.2% of activity with L-glutamate); Rattus norvegicus [Sonoda 1983]
- acetyl-CoA + L-aspartate -> CoA + N-acetyl-L-aspartate (3.0% of activity with L-glutamate); Rattus norvegicus [Uchiyama 1981]
- acetyl-CoA + L-glutamate -> CoA + N-acetyl-L-glutamate; Saccharomyces cerevisiae, Salmonella enterica subsp. enterica serovar Typhimurium, Escherichia coli, Homo sapiens, Pseudomonas aeruginosa, Rattus norvegicus, Bos taurus, Neurospora crassa, Chlorella vulgaris, Pisum sativum, Mus musculus, Mycobacterium tuberculosis, Saccharolobus solfataricus, Danio rerio, Mycobacterium tuberculosis H37Rv [Abadjieva 2001, Powers-Lee 1985, Shigesada 1978, Marvil 1977, Driessen 1982, Kamemoto 1985, Leisinger 1975, Hinde 1986, Uchiyama 1981, Haas 1974, Wakabayashi 1991, Sonoda 1983, Yamada 1991, Bachmann 1982, Morris 1975, Jain 1984, Yu 1996, Rajagopal 1998, Kawamoto 2000, Caldovic 2002, Haas 1972, Errey 2005, Tujioka 2005, Caldovic 2006, Haskins 2008]
- acetyl-CoA + L-glutamate -> CoA + N-acetyl-L-glutamate; further papers [Sancho-Vaello 2009, Nissim 2011, Van de Casteele 1990, Caldovic 2014, Das 2019]
- acetyl-CoA + L-glutamate -> CoA + N-acetyl-L-glutamate (ability of protein Cg3035 to acetylate L-glutamate in vitro and in vivo. L-Glutamate most probably is the preferred amino acid substrate for Cg3035); Corynebacterium glutamicum, Corynebacterium glutamicum ATCC 13032 [Petri 2013]
- acetyl-CoA + L-glutamate -> CoA + N-acetyl-L-glutamate (assay at pH 8.5, 30°C, inactive T-state with L-arginine bound and active R-state complexed with CoA and L-glutamate); Neisseria gonorrhoeae [Min 2009]
- acetyl-CoA + L-glutamate -> CoA + N-acetyl-L-glutamate (assay at pH 9, 37°C); Pseudomonas aeruginosa [Sancho-Vaello 2008]
- acetyl-CoA + L-glutamate -> CoA + N-acetyl-L-glutamate (no activity with D-glutamate and L-glutamine); Xanthomonas campestris [Qu 2007]
- acetyl-CoA + L-glutamate -> CoA + N-acetyl-L-glutamate (product: CoA and N-acetyl-L-glutamate binding sites structure analysis from crystal structure, detailed overview); Homo sapiens [Zhao 2013b]
- acetyl-CoA + L-glutamate -> N-acetyl-L-glutamate + CoA (assay at pH 8.5, 30°C, 5 min); Neisseria gonorrhoeae [Shi 2008]
- acetyl-CoA + L-glutamate-gamma-hydroxamate -> CoA + N-acetyl-L-glutamate-gamma-hydroxamate (15.5% of activity with glutamate); Rattus norvegicus [Sonoda 1983]
- acetyl-CoA + L-glutamine -> ?; Rattus norvegicus [Shigesada 1978, Sonoda 1983]
- acetyl-CoA + L-glutamine -> ? (5% of activity with acetyl-CoA); Escherichia coli [Powers-Lee 1985]
- acetyl-CoA + L-glutamine -> ? (6.8% of activity with L-glutamate); Rattus norvegicus [Powers-Lee 1985]
- acetyl-CoA + L-glutamine -> CoA + N-acetyl-L-glutamine; Mycobacterium tuberculosis, Mycobacterium tuberculosis H37Rv [Errey 2005, Das 2019]
- acetyl-CoA + L-glutamine -> CoA + N-acetyl-L-glutamine (5% of the activity with L-glutamate); Pseudomonas aeruginosa [Haas 1972]
- acetyl-CoA + L-methionine pitax is an acetyltransferase and weakly catalyses the acetylation of l-methionine and l-methionine sulfoxide. Pitax belongs to the GCN5-related N-acetyltransferase family and contains all four sequence motifs conserved among family members. The beta4-strand structure in one of these motifs is disrupted, which is believed to affect binding of the substrate that accepts the acetyl group from acetyl-CoA; products: CoA + N-acetyl-L-methionine; Pseudomonas aeruginosa [Davies 2008]
- acetyl-CoA + L-methionine sulfoxide pitax is an acetyltransferase and weakly catalyses the acetylation of l-methionine and l-methionine sulfoxide. Pitax belongs to the GCN5-related N-acetyltransferase family and contains all four sequence motifs conserved among family members. The beta4-strand structure in one of these motifs is disrupted, which is believed to affect binding of the substrate that accepts the acetyl group from acetyl-CoA; products: CoA + N-acetyl-L-methionine sulfoxide; Pseudomonas aeruginosa [Davies 2008]
- benzoyl-CoA + L-glutamate -> CoA + N-benzoyl-L-glutamate (very low activity); Rattus norvegicus [Shigesada 1978]
- butyryl-CoA + L-glutamate -> CoA + N-butyryl-L-glutamate (low activity compared to acetyl-CoA); Homo sapiens [Dercksen 2014]
- butyryl-CoA + L-glutamate -> CoA + N-butyryl-L-glutamate (very low activity); Rattus norvegicus [Shigesada 1978]
- n-butyryl-CoA + L-glutamate -> CoA + N-butyryl-L-glutamate (product: 1.5% of the activity with acetyl-CoA); Pseudomonas aeruginosa [Haas 1972]
- n-propionyl-CoA + L-glutamate -> CoA + N-propionyl-L-glutamate (product: 23% of the activity with acetyl-CoA); Pseudomonas aeruginosa [Haas 1972]
- propionyl-CoA + L-glutamate -> CoA + N-propionyl-L-glutamate; Rattus norvegicus [Shigesada 1978, Uchiyama 1981, Sonoda 1983]
- propionyl-CoA + L-glutamate -> CoA + N-propionyl-L-glutamate (18% of activity with acetyl-CoA); Neurospora crassa [Hinde 1986]
- propionyl-CoA + L-glutamate -> CoA + N-propionyl-L-glutamate (4% of activity with acetyl-CoA); Escherichia coli [Powers-Lee 1985]
- propionyl-CoA + L-glutamate -> CoA + N-propionyl-L-glutamate (4.3% of activity with acetyl-CoA); Rattus norvegicus [Powers-Lee 1985]
- propionyl-CoA + L-glutamate -> CoA + N-propionyl-L-glutamate (low activity compared to acetyl-CoA); Homo sapiens [Dercksen 2014]

Cofactors:
- acetyl-CoA; Homo sapiens, Mycobacterium tuberculosis, Mus musculus, Pseudomonas aeruginosa, Xylella fastidiosa [Schmidt 2005, Errey 2005, Morizono 2004, Haskins 2008, Davies 2008, Zhao 2015]

Activators (+):
- dilution of the purified recombinant enzyme results in an increase in activity; Homo sapiens [Schmidt 2005]
- enzyme must interact stoichoimetrically in vivo with acetylglutamate kinase to be active; Saccharomyces cerevisiae [Abadjieva 2001, Pauwels 2003]
- arginine; Homo sapiens, Rattus norvegicus, Mus musculus, Xenopus laevis, Xenopus tropicalis [Powers-Lee 1985, Shigesada 1978, Haskins 2008]
- arginine (0.02 mM, 4.2fold activation); Rattus norvegicus [Powers-Lee 1985]
- arginine (0.1 mM, 2fold activation at pH 7.2, 8fold activation at pH 8.2); Rattus norvegicus [Kamemoto 1985]
- arginine (1 mM, 2-6fold activation in mitochondria, 1.6fold activation of partially purified enzyme); Rattus norvegicus [Uchiyama 1981]
- arginine (1 mM, 2-6fold activation of recombinant enzyme); Mus musculus [Caldovic 2002]
- arginine (5.1fold activiation of matrix enzyme); Rattus norvegicus [Sonoda 1983]
- arginine (activation is high if the enzyme is purified from fed mice and low if purified from fasted mice, thiol/disulfide interchange may be responsible for arginine sensitivity); Mus musculus [Kawamoto 2000]
- arginine (rapid rate of synthesis of acetyl glutamate requires a concentration of arginine of about 0.025 mM and either relatively high glutamate concentrations or relatively high pH); Rattus norvegicus [Kamemoto 1985]
- Cationic polypeptides (4fold activation); Rattus norvegicus [Powers-Lee 1985]
- clupein; Rattus norvegicus [Sonoda 1983]
- L-arginine; Homo sapiens, Maricaulis maris [Schmidt 2005, Zhao 2013a, Dercksen 2014]
- L-arginine (allosteric activator, the binding site of the activator is located in the amino acid kinase domain of the enzyme); Homo sapiens [Zhao 2013b]
- L-argininic acid (activates to a lesser extent than L-arginine); Rattus norvegicus [Sonoda 1983]
- Polyarginine; Rattus norvegicus [Sonoda 1983]
- polylysine; Rattus norvegicus [Sonoda 1983]
- salmin; Rattus norvegicus [Sonoda 1983]
- Triton X-100 (0.1%, 4fold activation); Rattus norvegicus [Powers-Lee 1985]

Inhibitors (-):
- no inhibition by other proteinogenic L-amino acids; Mycobacterium tuberculosis [Errey 2005]
- not inhibitory: N-acetyl-L-ornithine, L-ornithine, L-citrulline; Pseudomonas aeruginosa [Haas 1972]
- 1,3-diaminopropane (10 mM, 88% inhibition in the presence of 0.5 mM N-acetyl-L-glutamate); Pseudomonas aeruginosa [Haas 1974]
- 3-methylcrotonyl-CoA (about 45% residual activity at 2.5 mM); Homo sapiens [Dercksen 2014]
- 5,5'-dithiobis(2-nitrobenzoate) (strong inhibition); Rattus norvegicus [Shigesada 1978]
- acetyl-CoA; Pseudomonas aeruginosa [Sancho-Vaello 2009]
- acetyl-CoA (substrate inhibition); Mycobacterium tuberculosis [Errey 2005]
- AgNO3 (0.1 mM, 70-90% inhibition); Rattus norvegicus [Shigesada 1978]
- Arg (activates); Homo sapiens, Mus musculus [Caldovic 2006]
- arginine; Chlorella vulgaris, Arabidopsis thaliana, Danio rerio, Escherichia coli, Maricaulis maris, Takifugu rubripes, Xanthomonas campestris, Pseudomonas aeruginosa [Morris 1975, Haskins 2008, Sancho-Vaello 2009]
- arginine (0.02 mM, 50% inhibition; L-arginine); Escherichia coli [Marvil 1977, Leisinger 1975]
- arginine (0.2 mM, 73% inhibition, 97% inhibition in the presence of 0.5 mM N-acetyl-L-glutamate); Pseudomonas aeruginosa [Haas 1974]
- arginine (10 mM, 90% inhibition for wild-type enzyme and mutations affecting the putative arginine site, about 70-80% inhibition for mutations affecting the GCN5-related N-acetyltransferase domain, 98% inhibition for mutant E352D); Pseudomonas aeruginosa [Sancho-Vaello 2008]
- arginine (feed back inhibition, 0.16 mM, 50% inhibition; L-arginine); Neurospora crassa [Hinde 1986]
- arginine (the arginine binding site is localized in the kinase domain. Arginine is an allosteric inhibitor of microbial NAGS as part of feedback regulation of arginine biosynthesis, arginine is also an inhibitor of plant NAGS, a partial inhibitor of fish NAGS, but an allosteric activator of mammalian NAGS); Pseudomonas aeruginosa [Haskins 2008]
- BaCl2 (1 mM, 30-50% inhibition); Rattus norvegicus [Shigesada 1978]
- butyryl-CoA (about 30% residual activity at 2.5 mM); Homo sapiens [Dercksen 2014]
- CaCl2 (1 mM, 30-50% inhibition); Rattus norvegicus [Shigesada 1978]
- cadaverine (10 mM, 80% inhibition in the presence of 0.5 mM N-acetyl-L-glutamate); Pseudomonas aeruginosa [Haas 1974]
- Cd2+ (0.1 mM, 94% inhibition); Escherichia coli [Marvil 1977]
- CoA (50% activity reduction at 2.5 mM); Escherichia coli [Shi 2015]
- CoCl2 (0.1 mM, 30-50% inhibition); Rattus norvegicus [Shigesada 1978]
- coenzyme A; Rattus norvegicus [Shigesada 1978]
- coenzyme A (1 mM, 20% inhibition); Rattus norvegicus [Powers-Lee 1985]
- coenzyme A (1 mM, 30% inhibition); Neurospora crassa [Hinde 1986]
- coenzyme A (2.5 mM, 50% inhibition); Escherichia coli [Powers-Lee 1985, Marvil 1977]
- Cu2+ (0.1 mM, 68% inhibition); Escherichia coli [Marvil 1977]
- Cu2+ (CuSO4, 0.1 mM, 70-90% inhibition); Rattus norvegicus [Shigesada 1978]
- EDTA (weak inhibition); Rattus norvegicus [Shigesada 1978]
- FeCl3 (0.1 mM, 30-50% inhibition); Rattus norvegicus [Shigesada 1978]
- FeSO4 (0.1 mM, 30-50% inhibition); Rattus norvegicus [Shigesada 1978]
- glutaryl-CoA (about 50% residual activity at 2.5 mM); Homo sapiens [Dercksen 2014]
- Hg2+ (0.1 mM; 50% inhibition); Escherichia coli [Marvil 1977]
- Hg2+ (Hg(CHCOO)2, 0.1 mM, 70-90% inhibition); Rattus norvegicus [Shigesada 1978]
- high ionic strength; Escherichia coli, Rattus norvegicus [Powers-Lee 1985, Marvil 1977]
- isobutylmethylxanthine (and other oxypurines containing a 2,6-dione group interfere with the binding of glutamate to the active site of N-acetylglutamate synthetase, thereby decreasing synthesis of N-acetylglutamate, resulting in reduction of citrulline and urea synthesis. Isobutylmethylxanthine significantly increases the apparent Km for glutamate and decreases velocity of N-acetylglutamate synthetase, with little effect on carbamoylphosphate synthase-1. Inhibition is reversed by supplementation with N-carbamylglutamate); Rattus norvegicus [Nissim 2011]
- isobutyryl-CoA (about 45% residual activity at 2.5 mM); Homo sapiens [Dercksen 2014]
- isovaleryl-CoA (about 50% residual activity at 2.5 mM); Homo sapiens [Dercksen 2014]
- K2SO4; Rattus norvegicus [Shigesada 1978]
- KCl (100 mM, 30% inhibition, 200 mM, 50% inhibition); Rattus norvegicus [Shigesada 1978]
- KCl (100 mM, 36% inhibition after 1 h, 300 mM, 74% inhibition after 1 h, 500 mM, 87% inhibition after 1 h); Escherichia coli [Marvil 1977]
- L-alpha-Acetoxylglutamate (2 mM, 17% inhibition); Rattus norvegicus [Shigesada 1978]
- L-arginine; Neisseria gonorrhoeae [Min 2009]
- L-arginine (0.1 mM, 50% inhibition); Pseudomonas aeruginosa [Haas 1972]
- L-arginine (1 mM, complete inhibition); Maricaulis maris, Xanthomonas campestris [Haskins 2016]
- L-arginine (50% activity reduction at 2 mM); Escherichia coli [Shi 2015]
- L-arginine (L-arginine does not act as an allosteric inhibitor); Mycobacterium tuberculosis [Das 2019]
- L-arginine (allosteric inhibition); Homo sapiens, Maricaulis maris [Shi 2011]
- L-arginine (feedback inhibition, regulatory function, 50% inhibition at 0.026 mM, complete inhibition at 0.5 mM, negatively cooperative binding); Mycobacterium tuberculosis [Errey 2005]
- L-arginine partially inhibited by L-arginin; Danio rerio [Caldovic 2014]
- L-citrulline (10 mM, 75% inhibition); Escherichia coli [Marvil 1977]
- L-glutamate; Pseudomonas aeruginosa [Sancho-Vaello 2009]
- L-glutamine (substrate inhibition); Mycobacterium tuberculosis [Errey 2005]
- L-Indospicine (0.2 mM; 50% inhibition); Escherichia coli [Leisinger 1975]
- methylmalonyl-CoA (about 40% residual activity at 2.5 mM); Homo sapiens [Dercksen 2014]
- MgCl2 (1 mM, 30-50% inhibition); Rattus norvegicus [Shigesada 1978]
- MnCl2 (0.1 mM, 30-50% inhibition); Rattus norvegicus [Shigesada 1978]
- N-acetyl-D-glutamate (2 mM, 30% inhibition); Rattus norvegicus [Shigesada 1978]
- N-acetyl-DL-alpha-aminoadipate (2 mM, 78% inhibition); Rattus norvegicus [Shigesada 1978]
- N-acetyl-L-aspartate (2 mM, 25% inhibition); Rattus norvegicus [Shigesada 1978]
- N-acetyl-L-glutamate; Homo sapiens [Bachmann 1982]
- N-acetyl-L-glutamate (50% activity reduction at 25 mM); Escherichia coli [Shi 2015]
- N-acetyl-L-glutamine (2 mM, 46% inhibition); Rattus norvegicus [Shigesada 1978]
- N-acetylglutamate; Escherichia coli, Rattus norvegicus [Powers-Lee 1985, Shigesada 1978]
- N-acetylglutamate (2 mM, 88% inhibition); Rattus norvegicus [Powers-Lee 1985]
- N-acetylglutamate (25 mM, 50% inhibition); Escherichia coli [Marvil 1977]
- N-benzoyl-L-glutamate (2 mM, 29% inhibition); Rattus norvegicus [Shigesada 1978]
- N-Butyryl-L-glutamate (2 mM, 19% inhibition); Rattus norvegicus [Shigesada 1978]
- N-carbamoyl-L-glutamate (2 mM, 31% inhibition); Rattus norvegicus [Shigesada 1978]
- N-ethylmaleimide; Escherichia coli [Marvil 1977]
- N-propionyl-L-glutamate (2 mM, 63% inhibition); Rattus norvegicus [Shigesada 1978]
- NaCl (200 mM NaCl inhibits the activity by about 22%); Xanthomonas campestris [Qu 2007]
- Ni(NO3)2 (0.1 mM, 30-50% inhibition); Rattus norvegicus [Shigesada 1978]
- O-(L-Norvalyl-5)-isourea (0.02 mM, 50% inhibition); Escherichia coli [Leisinger 1975]
- oxaloacetate (1 mM, 68% inhibition); Neurospora crassa [Hinde 1986]
- p-chloromercuribenzoate; Escherichia coli [Marvil 1977]
- p-hydroxymercuribenzoate; Escherichia coli [Marvil 1977]
- p-hydroxymercuribenzoate (strong inhibition); Rattus norvegicus [Shigesada 1978]
- Pb(NO3)2 (0.1 mM, 70-90% inhibition); Rattus norvegicus [Shigesada 1978]
- polyamines; Pseudomonas aeruginosa [Haas 1974]
- potassium phosphate; Rattus norvegicus [Shigesada 1978]
- propionyl-CoA; Rattus norvegicus [Powers-Lee 1985]
- propionyl-CoA (about 20% residual activity at 2.5 mM); Homo sapiens [Dercksen 2014]
- putrescine (10 mM, 74% inhibition in the presence of 0.5 mM N-acetyl-L-glutamate); Pseudomonas aeruginosa [Haas 1974]
- Sodium acetate (100 mM NaCl inhibits the activity by about 22%); Xanthomonas campestris [Qu 2007]
- spermidine (1 mM, 78% inhibition in the presence of 0.5 mM N-acetyl-L-glutamate); Pseudomonas aeruginosa [Haas 1974]
- spermine (1 mM, 88% inhibition in the presence of 0.5 mM N-acetyl-L-glutamate); Pseudomonas aeruginosa [Haas 1974]
- succinate (2 mM, 21% inhibition); Rattus norvegicus [Shigesada 1978]
- succinyl-CoA (about 60% residual activity at 2.5 mM); Homo sapiens [Dercksen 2014]

References:
[Abadjieva 2001] Abadjieva, A.; Pauwels, K.; Hilven, P.; Crabeel, M. A new yeast metabolon involving at least the two first enzymes of arginine biosynthesis. Acetylglutamate synthase activity requires complex formation with acetylglutamate kinase (2001), J. Biol. Chem., 276, 42869-42880.
[Powers-Lee 1985] Powers-Lee, S.G. N-Acetylglutamate synthase (1985), Methods Enzymol., 113, 27-35.
[Shigesada 1978] Shigesada, K.; Tatibana, M. N-Acetylglutamate synthetase from rat-liver mitochondria. Partial purification and catalytic properties (1978), Eur. J. Biochem., 84, 285-291.
[Marvil 1977] Marvil, D.K.; Leisinger, T. N-Acetylglutamate synthase of Escherichia coli: purification, characterization, and molecular properties (1977), J. Biol. Chem., 252, 3295-3303.
[Driessen 1982] Driessen, H.P.C.; De Jong, W.W.; Tesser, G.I.; Bloemendal, H. A rapid and specific assay for N alpha-acetyltransferase activity (1982), Anal. Biochem., 125, 352-357.
[Kamemoto 1985] Kamemoto, E.S.; Atkinson, D.E. Modulation of the activity of rat liver acetylglutamate synthase by pH and arginine concentration (1985), Arch. Biochem. Biophys., 243, 100-107.
[Leisinger 1975] Leisinger, T.; Haas, D. N-Acetylglutamate synthase of Escherichia coli: regulation of synthesis and activity by arginine (1975), J. Biol. Chem., 250, 1690-1693.
[Hinde 1986] Hinde, R.W.; Jacobson, J.A.; Weiss, R.L.; Davis, R.H. N-Acetyl-L-glutamate synthase of Neurospora crassa. Characteristics, localization, regulation, and genetic control (1986), J. Biol. Chem., 261, 5848-5852.
[Uchiyama 1981] Uchiyama, C.; Mori, M.; Tatibana, M. Subcellular localization and properties of N-acetylglutamate synthase in rat small intestinal mucosa (1981), J. Biochem., 89, 1777-1786.
[Haas 1974] Haas, D.; Leisinger, T. Multiple control of N-acetylglutamate synthetase from Pseudomonas aeruginosa: synergistic inhibition by acetylglutamate and polyamines (1974), Biochem. Biophys. Res. Commun., 60, 42-47.
[Wakabayashi 1991] Wakabayashi, Y.; Iwashima, A.; Yamada, E.; Yamada, R. Enzymological evidence for the indispensability of small intestine in the synthesis of arginine from glutamate. II. N-acetylglutamate synthase (1991), Arch. Biochem. Biophys., 291, 9-14.
[Sonoda 1983] Sonoda, T.; Tatibana, M. Purification of N-acetyl-L-glutamate synthetase from rat liver mitochondria and substrate and activator specificity of the enzyme (1983), J. Biol. Chem., 258, 9839-9844.
[Yamada 1991] Yamada, E.; Wakabayashi, Y. Development of pyrroline-5-carboxylate synthase and N-acetylglutamate synthase and their changes in lactation and aging (1991), Arch. Biochem. Biophys., 291, 15-23.
[Bachmann 1982] Bachmann, C.; Krahenbuhl, S.; Colombo, J.P. Purification and properties of acetyl-CoA:L-glutamate N-acetyltransferase from human liver (1982), Biochem. J., 205, 123-127.
[Morris 1975] Morris, C.J.; Thompson, J.F. Acetyl coenzyme A-glutamate acetyltransferase and N2-acetylornithine-glutamate acetyltransferase of Chlorella (1975), Plant Physiol., 55, 960-967.
[Jain 1984] Jain, J.C.; Shargool, P.D. A modified assay system for enzymes involved in N-acetyl group transfer reactions: its use to study enzymes involved in ornithine biosynthesis in plants (1984), Anal. Biochem., 138, 25-29.
[Yu 1996] Yu, Y.G.; Turner, G.E.; Weiss, R.L. Acetylglutamate synthase from Neurospora crassa: structure and regulation of expression (1996), Mol. Microbiol., 22, 545-554.
[Rajagopal 1998] Rajagopal, B.S.; Deponte, J.; Tuchman, M.; Malamy, M.H. Use of inducible feedback-resistant N-acetylglutamate synthetase (argA) genes for enhanced arginine biosynthesis by genetically engineered Escherichia coli K-12 strains (1998), Appl. Environ. Microbiol., 64, 1805-1811.
[Kawamoto 2000] Kawamoto, S.; Sonoda, T.; Ohtake, A.; Suzuki, Y.; Okuda, K.; Tatibana, M. Alteration in arginine activation of N-acetylglutamate synthetase in vitro by disulfide or thiol compounds (2000), J. Mol. Catal. B, 10, 191-197.
[Caldovic 2002] Caldovic, L.; Morizono, H.; Yu, X.; Thompson, M.; Shi, D.; Gallegos, R.; Allewell, N.M.; Malamy, M.H.; Tuchman, M. Identification, cloning and expression of the mouse N-acetylglutamate synthase gene (2002), Biochem. J., 364, 825-831.
[Pauwels 2003] Pauwels, K.; Abadjieva, A.; Hilven, P.; Stankiewicz, A.; Crabeel, M. The N-acetylglutamate synthase/N-acetylglutamate kinase metabolon of Saccharomyces cerevisiae allows co-ordinated feedback regulation of the first two steps in arginine biosynthesis (2003), Eur. J. Biochem., 270, 1014-1024.
[Schmidt 2005] Schmidt, E.; Nuoffer, J.M.; Haberle, J.; Pauli, S.; Guffon, N.; Vianey-Saban, C.; Wermuth, B.; Koch, H.G. Identification of novel mutations of the human N-acetylglutamate synthase gene and their functional investigation by expression studies (2005), Biochim. Biophys. Acta, 1740, 54-59.
[Haas 1972] Haas, D.; Kurer, V.; Leisinger, T. N-acetylglutamate synthetase of Pseudomonas aeruginosa. An assay in vitro and feedback inhibition by arginine (1972), Eur. J. Biochem., 31, 290-295.
[Errey 2005] Errey, J.C.; Blanchard, J.S. Functional characterization of a novel ArgA from Mycobacterium tuberculosis (2005), J. Bacteriol., 187, 3039-3044.
[Morizono 2004] Morizono, H.; Caldovic, L.; Shi, D.; Tuchman, M. Mammalian N-acetylglutamate synthase (2004), Mol. Genet. Metab., 81 Suppl 1, S4-11.
[Shi 2006] Shi, D.; Caldovic, L.; Jin, Z.; Yu, X.; Qu, Q.; Roth, L.; Morizono, H.; Hathout, Y.; Allewell, N.M.; Tuchman, M. Expression, crystallization and preliminary crystallographic studies of a novel bifunctional N-acetylglutamate synthase/kinase from Xanthomonas campestris homologous to vertebrate N-acetylglutamate synthase (2006), Acta Crystallogr. Sect. F, F62, 1218-1222.
[Qu 2007] Qu, Q.; Morizono, H.; Shi, D.; Tuchman, M.; Caldovic, L. A novel bifunctional N-acetylglutamate synthase-kinase from Xanthomonas campestris that is closely related to mammalian N-acetylglutamate synthase (2007), BMC Biochem., 8, 4.
[Xu 2006] Xu, Y.; Glansdorff, N.; Labedan, B. Bioinformatic analysis of an unusual gene-enzyme relationship in the arginine biosynthetic pathway among marine gamma proteobacteria: implications concerning the formation of N-acetylated intermediates in prokaryotes (2006), BMC Genomics, 7, 4.
[Kim 2007] Kim, J.; Myong, K.; Shim, W.; Yun, S.; Lee, Y. Functional characterization of acetylglutamate synthase and phosphoribosylamine-glycine ligase genes in Gibberella zeae (2007), Curr. Genet., 51, 99-108.
[Caldovic 2007] Caldovic, L.; Morizono, H.; Tuchman, M. Mutations and polymorphisms in the human N-acetylglutamate synthase (NAGS) Gene (2007), Hum. Mutat., 28, 754-759.
[Tujioka 2005] Tujioka, K.; Fukaya, Y.; Sano, A.; Hayase, K.; Yokogoshi, H. Role of N-acetylglutamate turnover in urea synthesis of rats given proteins of different quality (2005), J. Nutr. Sci. Vitaminol., 51, 93-98.
[Caldovic 2006] Caldovic, L.; Lopez, G.Y.; Haskins, N.; Panglao, M.; Shi, D.; Morizono, H.; Tuchman, M. Biochemical properties of recombinant human and mouse N-acetylglutamate synthase (2006), Mol. Genet. Metab., 87, 226-232.
[Haskins 2008] Haskins, N.; Panglao, M.; Qu, Q.; Majumdar, H.; Cabrera-Luque, J.; Morizono, H.; Tuchman, M.; Caldovic, L. Inversion of allosteric effect of arginine on N-acetylglutamate synthase, a molecular marker for evolution of tetrapods (2008), BMC Biochem., 9, 24.
[Altarescu 2008] Altarescu, G.; Brooks, B.; Eldar-Geva, T.; Margalioth, E.J.; Singer, A.; Levy-Lahad, E.; Renbaum, P. Polar Body-Based Preimplantation Genetic Diagnosis for N-Acetylglutamate Synthase Deficiency (2008), Fetal. Diagn. Ther., 24, 170-176.
[Davies 2008] Davies, A.M.; Tata, R.; Chauviac, F.X.; Sutton, B.J.; Brown, P.R. Structure of a putative acetyltransferase (PA1377) from Pseudomonas aeruginosa (2008), Acta Crystallogr. Sect. F, 64, 338-342.
[Sancho-Vaello 2008] Sancho-Vaello, E.; Fernandez-Murga, M.L.; Rubio, V. Site-directed mutagenesis studies of acetylglutamate synthase delineate the site for the arginine inhibitor (2008), FEBS Lett., 582, 1081-1086.
[Sancho-Vaello 2009] Sancho-Vaello, E.; Fernandez-Murga, M.L.; Rubio, V. Mechanism of arginine regulation of acetylglutamate synthase, the first enzyme of arginine synthesis (2009), FEBS Lett., 583, 202-206.
[Shi 2008] Shi, D.; Sagar, V.; Jin, Z.; Yu, X.; Caldovic, L.; Morizono, H.; Allewell, N.M.; Tuchman, M. The crystal structure of N-acetyl-L-glutamate synthase from Neisseria gonorrhoeae provides insights into mechanisms of catalysis and regulation (2008), J. Biol. Chem., 283, 7176-7184.
[Min 2009] Min, L.; Jin, Z.; Caldovic, L.; Morizono, H.; Allewell, N.M.; Tuchman, M.; Shi, D. Mechanism of allosteric inhibition of N-acetyl-L-glutamate synthase by L-arginine (2009), J. Biol. Chem., 284, 4873-4880.
[Kalamaki 2009] Kalamaki, M.S.; Alexandrou, D.; Lazari, D.; Merkouropoulos, G.; Fotopoulos, V.; Pateraki, I.; Aggelis, A.; Carrillo-Lopez, A.; Rubio-Cabetas, M.J.; Kanellis, A.K. Over-expression of a tomato N-acetyl-L-glutamate synthase gene (SlNAGS1) in Arabidopsis thaliana results in high ornithine levels and increased tolerance in salt and drought stresses (2009), J. Exp. Bot., 60, 1859-1871.
[Geng 2011] Geng, M.; Li, T.; Kong, X.; Song, X.; Chu, W.; Huang, R.; Yin, Y.; Wu, G. Reduced expression of intestinal N-acetylglutamate synthase in suckling piglets: a novel molecular mechanism for arginine as a nutritionally essential amino acid for neonates (2011), Amino Acids, 40, 1513-1522.
[Nissim 2011] Nissim, I.; Horyn, O.; Nissim, I.; Daikhin, Y.; Caldovic, L.; Barcelona, B.; Cervera, J.; Tuchman, M.; Yudkoff, M. Down-regulation of hepatic urea synthesis by oxypurines: xanthine and uric acid inhibit N-acetylglutamate synthase (2011), J. Biol. Chem., 286, 22055-22068.
[Shi 2011] Shi, D.; Li, Y.; Cabrera-Luque, J.; Jin, Z.; Yu, X.; Zhao, G.; Haskins, N.; Allewell, N.M.; Tuchman, M. A novel N-acetylglutamate synthase architecture revealed by the crystal structure of the bifunctional enzyme from Maricaulis maris (2011), PLoS ONE, 6, e28825.
[Van de Casteele 1990] Van de Casteele, M.; Demarez, M.; Legrain, C.; Glansdorff, N.; Pierard, A. Pathways of arginine biosynthesis in extreme thermophilic archaeo- and eubacteria (1990), J. Gen. Microbiol., 136, 1177-1183.
[Zhao 2015] Zhao, G.; Jin, Z.; Allewell, N.M.; Tuchman, M.; Shi, D. Structures of the N-acetyltransferase domain of Xylella fastidiosa N-acetyl-L-glutamate synthase/kinase with and without a His tag bound to N-acetyl-L-glutamate (2015), Acta Crystallogr. Sect. F, 71, 86-95.
[Zhao 2013a] Zhao, G.; Haskins, N.; Jin, Z.; M Allewell, N.; Tuchman, M.; Shi, D. Structure of N-acetyl-L-glutamate synthase/kinase from Maricaulis maris with the allosteric inhibitor L-arginine bound (2013), Biochem. Biophys. Res. Commun., 437, 585-590.
[Dercksen 2014] Dercksen, M.; IJlst, L.; Duran, M.; Mienie, L.J.; van Cruchten, A.; van der Westhuizen, F.H.; Wanders, R.J. Inhibition of N-acetylglutamate synthase by various monocarboxylic and dicarboxylic short-chain coenzyme A esters and the production of alternative glutamate esters (2014), Biochim. Biophys. Acta, 1842, 2510-2516.
[Petri 2013] Petri, K.; Walter, F.; Persicke, M.; Rueckert, C.; Kalinowski, J. A novel type of N-acetylglutamate synthase is involved in the first step of arginine biosynthesis in Corynebacterium glutamicum (2013), BMC Genomics, 14, 713.
[Shi 2015] Shi, D.; Allewell, N.M.; Tuchman, M. The N-acetylglutamate synthase family: structures, function and mechanisms (2015), Int. J. Mol. Sci., 16, 13004-13022.
[Zhao 2013b] Zhao, G.; Jin, Z.; Allewell, N.M.; Tuchman, M.; Shi, D. Crystal structure of the N-acetyltransferase domain of human N-acetyl-L-glutamate synthase in complex with N-acetyl-L-glutamate provides insights into its catalytic and regulatory mechanisms (2013), PLoS ONE, 8, e70369.
[Caldovic 2014] Caldovic, L.; Haskins, N.; Mumo, A.; Majumdar, H.; Pinter, M.; Tuchman, M.; Krufka, A. Expression pattern and biochemical properties of zebrafish N-acetylglutamate synthase (2014), PLoS ONE, 9, e85597.
[Yang 2017] Yang, X.; Wu, L.; Ran, Y.; Xu, A.; Zhang, B.; Yang, X.; Zhang, R.; Rao, Z.; Li, J. Crystal structure of L-glutamate N-acetyltransferase ArgA from Mycobacterium tuberculosis (2017), Biochim. Biophys. Acta, 1865, 1800-1807 .
[Das 2019] Das, U.; Singh, E.; Dharavath, S.; Tiruttani Subhramanyam, U.K.; Pal, R.K.; Vijayan, R.; Menon, S.; Kumar, S.; Gourinath, S.; Srinivasan, A. Structural insights into the substrate binding mechanism of novel ArgA from Mycobacterium tuberculosis (2019), Int. J. Biol. Macromol., 125, 970-978 .
[Dercksen 2016] Dercksen, M.; Duran, M.; IJlst, L.; Kulik, W.; Ruiter, J.P.; van Cruchten, A.; Tuchman, M.; Wanders, R.J. A novel UPLC-MS/MS based method to determine the activity of N-acetylglutamate synthase in liver tissue (2016), Mol. Genet. Metab., 119, 307-310 .
[Haskins 2016] Haskins, N.; Mumo, A.; Brown, P.H.; Tuchman, M.; Morizono, H.; Caldovic, L. Effect of arginine on oligomerization and stability of N-acetylglutamate synthase (2016), Sci. Rep., 6, 38711 .